a D-alanyl-[D-alanyl carrier protein] (cpd48660) in ModelSEED biochemistry

formula C17H32N4O9PR2S, charge 1; SMILES *[NH2+][C@@H](COP(=O)([O-])OCC(C)(C)[C@@H](O)C(=O)NCCC(=O)NCCSC(=O)[C@@H](C)[NH3+])C(*)=O

MetaCyc Charged-D-Ala-Carrier-Proteins

Formed in:
- ACP + (D-alanyl)adenylate <=> AMP + H+ + a D-alanyl-[D-alanyl carrier protein] (rxn57860)
- ATP + D-Alanine + ACP <=> PPi + AMP + a D-alanyl-[D-alanyl carrier protein] (rxn58277)
Consumed in:
- de(cyclohexane-1-carbonyl-D-alanyl)-thiazinotrienomycin E + a D-alanyl-[D-alanyl carrier protein] <=> ACP + de(cyclohexane-1-carbonyl)-thiazinotrienomycin E (rxn57489)
- 3-O-methylprotoansatrienin + a D-alanyl-[D-alanyl carrier protein] <=> ACP + D-alanyl-3-O-methylprotoansatrienin (rxn58106)
- L-1-PHOSPHATIDYL-GLYCEROL [outside] + a D-alanyl-[D-alanyl carrier protein] [inside] <=> ACP [inside] + 1-Phosphatidyl-2-O-D-Ala-Glycerol [outside] (rxn59366)
- 4 NADPH + 6 H+ + 6 Malonyl-CoA + CPD-12087 + Polyketide-ACP-Proteins + a D-alanyl-[D-alanyl carrier protein] + an S-adenosyl-L-methionine-[ S-adenosyl-L-methionyl-carrier protein] <=> 4 H2O + 4 NADP + 6 CoA + 6 CO2 + S-Adenosyl-homocysteine + 3 [peptidyl-carrier protein] group + leinamycin biosynthesis intermediate 1 (rxn59448)